Organism: Sinorhizobium meliloti 1021
Source: RegPrecise 3
Regulator type: Transcription factor
Regulation mode: repressor
Size: 3 genes in 1 operons
Method: comparative genomics reconstruction; positions are relative to the first gene's start codon

Regulated operons:
Operon nadA-nadB-nadC
  Site: TTATGCTCAGATTGAGCATAA at -58 (score 6.7)
  nadA (SMc02601): Quinolinate synthetase (EC 4.1.99.-)
  nadB (SMc02599): L-aspartate oxidase (EC 1.4.3.16)
  nadC (SMc02598): Quinolinate phosphoribosyltransferase [decarboxylating] (EC 2.4.2.19)

Regulon: NadQ regulon
Biological process: NAD biosynthesis
Regulator family: NadQ
Regulator locus tag: SMc02565
Regulog: NadQ - Rhizobiales
